A KEGG ortholog group

Name of this ortholog: meiosis 1 arrest protein
KEGG ortholog K26106
Symbol: M1AP

Genes in model organisms:
- Homo sapiens (human): M1AP
- Arabidopsis thaliana (thale cress): AT5G07380
- Rattus norvegicus (rat): M1ap
- Oryza sativa japonica (Japanese rice): 4326452
